Automatic matches of the figure's words to Homo sapiens gene names (unchecked): PLCB4, PLCB2, PLCB3, PLCD4, PLCE1, PLCD1, PLCD3, NMUR1, PLCG1, PLCB1, RAPGEF3, PLCZ1, TYRP1, PLCG2

Caption: Ca 2+ signal cross talk between Epac and Gβγ. Activation of GPCR releases two signaling molecules, Gα and Gβγ. Gα activates cAMP production, leading to Ca 2+ release from IP3 receptor in the ER via Epac/PLC/IP3 pathway. Ca 2+ release from IP3 receptor induces cell migration. On the other hand, Gβγ stimulates Ca 2+ influx from the extracellular space, leading to activation of calmodulin and the following inactivation of IP3 receptor. Finally, Gβγ inhibits Epac-induced Ca 2+ release from the ER, leading to inhibition of cell migration.
Paper: Gβγ subunits inhibit Epac-induced melanoma cell migration. Erdene Baljinnyam, et al. BMC Cancer. 2011;11:256-256. PMC3141774, Figure 5
Pathway figure: Ca 2+ signal cross talk between Epac and GBG
